MNXR190190: coenzyme F390 synthetase (ATP)

Reaction: coenzyme F390 (adenosine) (MNXM1103504) + diphosphate (MNXM11) = oxidized coenzyme F420-2 (MNXM1364226) + ATP (MNXM3)
Not balanced or not checked.

The same reaction in each source database:
- ModelSEED rxn10466 (coenzyme F390 synthetase (ATP); CF3Sa): ATP + coenzyme ferredoxin 420-2 (oxidized) = PPi + H+ + coenzyme F390 (adenosine)
